# Ubiquitin E3 ligase (CUL1/2/3, CSN1/8, RBX1, SKP1/2)

Organism: Homo sapiens
Source: CORUM
Cell line: HeLa cells
Purification: far western blotting
Reference: PMID 11337588

Ubiquitin E3 ligases covalently attach ubiquitin to a lysine residue on a target protein. Polyubiquitination marks proteins for degradation by the proteasome. SCF ubiquitin ligases consist of at least four subunits: CUL1 and HRT1 (=ROC1, RBX1), which harbor a core ubiquitin ligase activity; a variable F-box protein that serves as a substrate receptor; and SKP1, which links the two modules together. Because CSN binds all cullins, it might be a global signal integrator that radiates its output onto various associated ubiquitin ligases to modulate their activity.

Subunits (8):
- CUL2 (cullin 2): Cullin-2
- COPS8 (COP9 signalosome subunit 8): COP9 signalosome complex subunit 8
- CUL1 (cullin 1): Cullin-1
- SKP2 (S-phase kinase associated protein 2): S-phase kinase-associated protein 2
- CUL3 (cullin 3): Cullin-3
- SKP1 (S-phase kinase associated protein 1): S-phase kinase-associated protein 1
- RBX1 (ring-box 1): E3 ubiquitin-protein ligase RBX1
- GPS1 (G protein pathway suppressor 1): COP9 signalosome complex subunit 1

Functions: ubiquitin-dependent protein catabolic process; cullin-RING ubiquitin ligase complex
